Dietary Fats, Unsaturated
Rattus norvegicus, Comparative Toxicogenomics Database, MeSH D004042

Dietary Fats, Unsaturated results in increased expression of mRNA:
- Ucp2 (PMID 11341955)
